Plant and yeast cell walls (CWs)
A Phyletic Perspective on Cell Growth. Karl J. Niklas. Cold Spring Harb Perspect Biol. 2015 May;7(5):a019158. PMC4448615, F1

Schematics of the TORC1/TORC2, PI3K, and TSC1/TSC2 signaling pathways and portions of plant and yeast cell walls (CWs). (A) In conjunction with LST8 and other proteins, the TORC1/TORC2 pathway stimulates protein translation and transcription, ribosome biogenesis, messenger RNA (mRNA) stability, and actin polarization and organization. Both TORC1 and TORC2 are inhibited by the TSC1/TSC2 pathway that is, in turn, inhibited if growth factors trigger the PI3K pathway. (B) A portion of the plant plasma membrane (PM) showing two cellulose synthase terminal complexes (TCs) and three cellulose microfibrils (CMs). The TCs leave the CMs behind on the external surface of the PM as they are driven by microtubules. (C) A portion of the yeast PM and CW associated with the yeast cell wall integrity (CWI) signaling pathway that transmits mechanical stresses (in the CW and PM) through a family of Wsc1–Wsc3 and Mid1–Mid2 protein sensors to the Rho1 protein, which integrates signals from the PM membrane to govern β-glucan synthesis, actin organization, and polarized secretion.

Automatic matches of the figure's words to Homo sapiens gene names (unchecked): PDK1, TSC2, TSC1
